Colchicine
organism not stated, Comparative Toxicogenomics Database, MeSH D003078

Colchicine results in increased activity of protein:
- CASP3 (PMID 12576187)

Colchicine results in increased expression of:
- JUN (PMID 12576187)

Interactions in context:
- Colchicine results in increased expression of and results in increased cleavage of CDK5 protein (PMID 15979805)
- Lithium inhibits the reaction [Colchicine results in increased expression of and results in increased cleavage of CDK5 protein] (PMID 15979805)
- Colchicine promotes the reaction [lipopolysaccharide, E. coli O26-B6 results in increased expression of CXCL8 mRNA] (PMID 24603311)
- Colchicine inhibits the reaction [geranylgeranylacetone results in increased activity of DLG1 protein] (PMID 21232033)
- Colchicine affects the phosphorylation of and results in increased activity of GSK3B protein (PMID 15979805)
- Lithium inhibits the reaction [Colchicine affects the phosphorylation of and results in increased activity of GSK3B protein] (PMID 15979805)
- Colchicine promotes the reaction [Tetradecanoylphorbol Acetate results in increased expression of IFNG mRNA] (PMID 24603311)
- Colchicine promotes the reaction [lipopolysaccharide, E. coli O26-B6 results in increased expression of IL1B mRNA] (PMID 24603311)
- Colchicine promotes the reaction [Tetradecanoylphorbol Acetate results in increased expression of IL2 mRNA] (PMID 24603311)

Effects on cell and tissue processes:
- Colchicine results in increased apoptotic process, in Cerebellum, Neurons (PMID 15979805)
- Colchicine results in increased apoptotic process, in Brain, Cell Line, Tumor (PMID 11520488)
- Colchicine results in increased apoptotic process, in Dentate Gyrus, Cells (PMID 12576187)
- Colchicine results in increased apoptotic process, in Cerebral Cortex, Neurons (PMID 14980204)
- Cycloheximide inhibits the reaction [Colchicine results in increased apoptotic process], in Dentate Gyrus, Cells (PMID 12576187)
- S100B protein inhibits the reaction [Colchicine results in increased apoptotic process], in Brain, Cell Line, Tumor (PMID 11520488)
- Colchicine results in decreased axo-dendritic transport, in Optic Nerve (PMID 1698742)
- Colchicine results in decreased axo-dendritic transport (PMID 6201592)
- Colchicine results in decreased axo-dendritic transport, in Respiratory System, Neurons (PMID 15733777)
- Colchicine promotes the reaction [LJK 11 compound results in decreased cell population proliferation], in Cells (PMID 20463925)
- Colchicine results in decreased cell population proliferation, in Cells (PMID 20463925)
- LJK 11 compound promotes the reaction [Colchicine results in decreased cell population proliferation], in Cells (PMID 20463925)
- Colchicine affects leukocyte chemotaxis, in Neutrophils (PMID 6344196)
- Colchicine results in decreased mitotic cell cycle (PMID 6378371, 9701529)
